lsr2 regulon
Mycobacterium tuberculosis H37Rv, Abasy Atlas

Regulator gene: iron-regulated H-NS-like protein

Activated targets (4):
- lsr2, iron-regulated H-NS-like protein: weak evidence
- moaD1, molybdenum cofactor biosynthesis protein MoaD: weak evidence
- Rv1116, hypothetical protein: weak evidence
- pks11, chalcone synthase: weak evidence

Repressed targets (1):
- Rv0320, hypothetical protein: weak evidence

Targets with no stated sign (184):
- prpD, methylcitrate dehydratase PrpD: weak evidence
- hsaA, flavin-dependent monooxygenase oxygenase subunit HsaA: weak evidence
- Rv2323c, hypothetical protein: weak evidence
- ald, L-alanine dehydrogenase: weak evidence
- Rv3005c, hypothetical protein: weak evidence
- lipL, esterase LipL: weak evidence
- Rv2809, hypothetical protein: weak evidence
- prpR, transcriptional regulator: weak evidence
- Rv0653c, transcriptional regulator: weak evidence
- PPE7, PPE family protein PPE7: weak evidence
- PE22, PE family protein PE22: weak evidence
- Rv2059, hypothetical protein: weak evidence
- mce3R, transcriptional repressor Mce3R: weak evidence
- Rv1894c, hypothetical protein: weak evidence
- Rv1268c, hypothetical protein: weak evidence
- Rv0147, aldehyde dehydrogenase: weak evidence
- Rv1523, methyltransferase: weak evidence
- ctpJ, cation transporter ATPase J: weak evidence
- Rv0268c, hypothetical protein: weak evidence
- Rv3620c, ESAT-6 like protein EsxW: weak evidence
- mftE, mycofactocin system creatinine amidohydrolase family protein MftE: weak evidence
- Rv1339, hypothetical protein: weak evidence
- bacA, vitamin B12 transport ATP-binding protein BacA: weak evidence
- Rv1674c, transcriptional regulator: weak evidence
- nrdF1, ribonucleoside-diphosphate reductase subunit beta NrdF1: weak evidence
- cyp130, cytochrome P450 Cyp130: weak evidence
- Rv1936, monooxygenase: weak evidence
- yrbE3A, integral membrane protein: weak evidence
- atpF, ATP synthase subunit B: weak evidence
- Rv2348c, hypothetical protein: weak evidence
- Rv3179, hypothetical protein: weak evidence
- Rv3785, hypothetical protein: weak evidence
- Rv0947c, pseudo: weak evidence
- Rv1533, monooxygenase: weak evidence
- hbhA, heparin binding hemagglutinin HbhA: weak evidence
- ppe3, PPE family protein PPE3: weak evidence
- Rv2633c, hypothetical protein: weak evidence
- Rv0500A, DNA-binding protein: weak evidence
- Rv2452c, hypothetical protein: weak evidence
- fadE5, acyl-CoA dehydrogenase FadE5: weak evidence
- PE_PGRS62, PE-PGRS family protein PE_PGRS62: weak evidence
- Rv0412c, membrane protein: weak evidence
- celA2a: weak evidence
- Rv1435c, hypothetical protein: weak evidence
- Rv0426c, transmembrane protein: weak evidence
- lppZ, lipoprotein LppZ: weak evidence
- Rv2516c, hypothetical protein: weak evidence
- Rv1986, amino-acid transporter: weak evidence
- mazE1, antitoxin MazE1: weak evidence
- mazE6, antitoxin MazE6: weak evidence
- Rv3142c, hypothetical protein: weak evidence
- icl, isocitrate lyase: weak evidence
- Rv3120, hypothetical protein: weak evidence
- vapC14, ribonuclease VapC14: weak evidence
- espB, ESX-1 secretion-associated protein EspB: weak evidence
- Rv3903c, alanine/proline-rich protein: weak evidence
- Rv0328, transcriptional regulator: weak evidence
- kstR, HTH-type transcriptional regulator KstR: weak evidence
- pks3, polyketide beta-ketoacyl synthase: weak evidence
- trmB, tRNA (guanine-N(7)-)-methyltransferase: weak evidence
- Rv0106, hypothetical protein: weak evidence
- metK, S-adenosylmethionine synthetase: weak evidence
- Rv2729c, integral membrane protein: weak evidence
- Rv1211, hypothetical protein: weak evidence
- Rv0457c, peptidase: weak evidence
- cyp135A1, cytochrome P450 Cyp135A1: weak evidence
- fadD9, fatty-acid--CoA ligase FadD9: weak evidence
- Rv2723, integral membrane protein: weak evidence
- Rv2722, hypothetical protein: weak evidence
- cysD, sulfate adenylyltransferase subunit 2: weak evidence
- ppe15, PPE family protein PPE15: weak evidence
- rpoC, DNA-directed RNA polymerase subunit beta': weak evidence
- rpoB, DNA-directed RNA polymerase subunit beta: weak evidence
- nmtR, HTH-type transcriptional regulator NmtR: weak evidence
- mshB, 1D-myo-inositol 2-acetamido-2-deoxy-alpha-D-glucopyranoside deacetylase: weak evidence
- Rv1954c, hypothetical protein: weak evidence
- cysQ, 3'-phosphoadenosine 5'-phosphate phosphatase: weak evidence
- tuf, elongation factor Tu: weak evidence
- Rv3902c, hypothetical protein: weak evidence
- Rv1995, hypothetical protein: weak evidence
- Rv0108c, hypothetical protein: weak evidence
- vapC20, ribonuclease VapC20: weak evidence
- PPE43, PPE family protein PPE43: weak evidence
- vapC24, ribonuclease VapC24: weak evidence
- pcaA, cyclopropane mycolic acid synthase: weak evidence
- mazF1, toxin MazF1: weak evidence
- Rv2256c, hypothetical protein: weak evidence
- Rv0458, aldehyde dehydrogenase: weak evidence
- Rv2827c, hypothetical protein: weak evidence
- Rv0219, transmembrane protein: weak evidence
- Rv3848, transmembrane protein: weak evidence
- Rv0194, multidrug ABC transporter ATPase/permease: weak evidence
- fadE34, acyl-CoA dehydrogenase FadE34: weak evidence
- Rv2640c, ArsR family transcriptional regulator: weak evidence
- Rv1773c, transcriptional regulator: weak evidence
- eccD5, ESX-5 type VII secretion system protein EccD: weak evidence
- Rv1954A: weak evidence
- Rv3143, response regulator: weak evidence
- rpsT, 30S ribosomal protein S20: weak evidence
- fadD22, p-hydroxybenzoyl--AMP ligase: weak evidence
- mutT3, 8-oxo-dGTP diphosphatase: weak evidence
- ppe24, PPE family protein PPE24: weak evidence
- Rv3613c, hypothetical protein: weak evidence
- Rv0950c, hypothetical protein: weak evidence
- trcR, two component transcriptional regulator TrcR: weak evidence
- Rv0188, transmembrane protein: weak evidence
- ahpC, alkyl hydroperoxide reductase subunit C: weak evidence
- Rv1374c, hypothetical protein: weak evidence
- cadI, cadmium inducible protein CadI: weak evidence
- Rv2307B, glycine-rich protein: weak evidence
- cmtR, HTH-type transcriptional regulator CmtR: weak evidence
- Rv2293c, hypothetical protein: weak evidence
- phoP, two component system response transcriptional positive regulator PhoP: weak evidence
- Rv0488, amino-acid transporter: weak evidence
- Rv0245, oxidoreductase: weak evidence
- fbpB, diacylglycerol acyltransferase/mycolyltransferase Ag85B: weak evidence
- Rv1265, hypothetical protein: weak evidence
- Rv3747, hypothetical protein: weak evidence
- hmp, 3-ketosteroid-9-alpha-hydroxylase reductase subunit: weak evidence
- esxN, ESAT-6 like protein EsxN: weak evidence
- Rv2700, alanine-rich protein: weak evidence
- rpmI, 50S ribosomal protein L35: weak evidence
- esxQ, ESAT-6 like protein EsxQ: weak evidence
- esxS, ESAT-6 like protein EsxS: weak evidence
- Rv2148c, hypothetical protein: weak evidence
- Rv2517c, hypothetical protein: weak evidence
- Rv3269, hypothetical protein: weak evidence
- ppe58, PPE family protein PPE58: weak evidence
- vapC51, hypothetical protein: weak evidence
- Rv3857c, membrane protein: weak evidence
- yrbE1A, membrane protein: weak evidence
- lipX, lipase LipX: weak evidence
- Rv3399, S-adenosylmethionine-dependent methyltransferase: weak evidence
- PE7, PE family protein PE7: weak evidence
- vapB20, antitoxin VapB20: weak evidence
- PE31, PE family protein PE31: weak evidence
- PE34, PE family protein PE34: weak evidence
- Rv3096, hypothetical protein: weak evidence
- Rv0576, transcriptional regulator: weak evidence
- pcp, pyrrolidone-carboxylate peptidase: weak evidence
- Rv0790c, hypothetical protein: weak evidence
- Rv3811, hypothetical protein: weak evidence
- Rv1990c, transcriptional regulator: weak evidence
- papA1, acyltransferase PapA: weak evidence
- Rv0726c, S-adenosylmethionine-dependent methyltransferase: weak evidence
- rplX, 50S ribosomal protein L24: weak evidence
- Rv2730, hypothetical protein: weak evidence
- fabD, malonyl CoA-acyl carrier protein transacylase: weak evidence
- fabG, short-chain type dehydrogenase/reductase: weak evidence
- ppe66, PPE family protein PPE66: weak evidence
- pit, low-affinity inorganic phosphate transporter: weak evidence
- ppe61, PPE family protein PPE61: weak evidence
- Rv3216, pseudo: weak evidence
- Rv1774, oxidoreductase: weak evidence
- Rv0837c, hypothetical protein: weak evidence
- Rv0654, carotenoid cleavage oxygenase: weak evidence
- Rv2779c, Lrp/AsnC family transcriptional regulator: weak evidence
- Rv2665, arginine-rich protein: weak evidence
- Rv0318c, integral membrane protein: weak evidence
- PE_PGRS55, PE-PGRS family protein PE_PGRS55: weak evidence
- usfY, protein UsfY: weak evidence
- mmpL12, transmembrane transport protein MmpL12: weak evidence
- esxA, ESAT-6 protein EsxA: weak evidence
- moaR1, transcriptional regulator MoaR: weak evidence
- Rv0023, transcriptional regulator: weak evidence
- whiB5, transcriptional regulator WhiB5: weak evidence
- whiB1, transcriptional regulator WhiB1: weak evidence
- ppe59, PPE family protein PPE59: weak evidence
- Rv0324, transcriptional regulator: weak evidence
- alkB, transmembrane alkane 1-monooxygenase AlkB: weak evidence
- PPE52, PPE family protein PPE52: weak evidence
- lat, L-lysine-epsilon aminotransferase: weak evidence
- sigE, ECF RNA polymerase sigma factor SigE: weak evidence
- ilvG, acetolactate synthase large subunit IlvG: weak evidence
- ppe57, PPE family protein PPE57: weak evidence
- pdxH, pyridoxine/pyridoxamine 5'-phosphate oxidase: weak evidence
- Rv2132, hypothetical protein: weak evidence
- rpmB2, 50S ribosomal protein L28: weak evidence
- vapB24, antitoxin VapB24: weak evidence
- Rv1532c, hypothetical protein: weak evidence
- PE17, PE family protein PE17: weak evidence
- Rv0097, oxidoreductase: weak evidence
- PE15, PE family protein PE15: weak evidence
- Rv3492c, Mce associated protein: weak evidence
